Type: synthetic organic

Targets:
MRGPRX2 [MRGPRX2] (antagonist, inverse agonist; pIC50 7.0; human)
MRGPRX2 [MRGPRX2] (antagonist, inverse agonist; pIC50 6.5; human; PMID 38971540)

Ligand: setomagpran